Families of one transporter superfamily:

9.B.106 - The Pock Size-determining Protein (PSDP) Family

Name of this entry: N-terminal 4-TMS DMT-like Protein (N4D) Superfamily (Transporter Classification Database).